POLR2K: innate immunity interactions
Curated in InnateDB. Organism: Homo sapiens.

APP physically associates with POLR2K (physical association). protein array, PMID 21832049